Pathway figure: Revisiting liquorice (Glycyrrhiza glabra L.) as anti-inflammatory, antivirals and immunomodulators: Potential pharmacological applications with mechanistic insight.
Paper: Revisiting liquorice (Glycyrrhiza glabra L.) as anti-inflammatory, antivirals and immunomodulators: Potential pharmacological applications with mechanistic insight. Dheeraj Bisht, et al. Phytomed Plus. 2022 Feb;2(1):100206-100206. PMC8683220, F2
Candidate Homo sapiens genes, from OCR of the figure and alias matching: TNF, VCAM1, ICAM1

Caption: Metabolic pathway of roots of G. glabra L.
